YMC2 (SGD:S000000308)
GO-CAM causal activity model. Organism: Saccharomyces cerevisiae S288C.

Annotated activities:
- YMC2 acts in transmembrane transport [genetic interaction: PMID 16140254]
- YMC2 acts in mitochondrial transport [genetic interaction: PMID 16140254]
- YMC2 has transmembrane transporter activity [genetic interaction: PMID 16140254]
Other statements:
- YMC2 (located in mitochondrion) [high throughput direct assay: PMID 24769239]